# CALCR
Type: protein
Organism: Homo sapiens
Identifier: P30988
Protein name: Calcitonin receptor

Targets:
- CALCR up-regulates the activity of GNA11 by binding. PMID 35302493
- CALCR up-regulates the activity of GNA12 by binding. PMID 35302493
- CALCR up-regulates the activity of GNA13 by binding. PMID 37742189, PMID 35302493
- CALCR up-regulates the activity of GNA14 by binding. PMID 35302493
- CALCR up-regulates the activity of GNA15 by binding. PMID 37742189, PMID 35302493
- CALCR up-regulates the activity of GNAI1 by binding. PMID 35302493
- CALCR up-regulates the activity of GNAI2 by binding. PMID 35302493
- CALCR up-regulates the activity of GNAO1 by binding. PMID 37742189, PMID 35302493
- CALCR up-regulates the activity of GNAQ by binding. PMID 35302493
- CALCR up-regulates the activity of GNAS by binding. PMID 37742189, PMID 35302493
- CALCR up-regulates the activity of GNAZ by binding. PMID 35302493
- CALCR is a component of Amylin receptor 1 complex (complex). PMID 35324283
- CALCR is a component of Amylin receptor 2 complex (complex). PMID 35324283
- CALCR is a component of Amylin receptor 3 complex (complex). PMID 35324283